Pathway: putrescine biosynthesis via agmatine pathway
Organism: Escherichia coli O139:H28 (strain E24377A / ETEC)

Class: Amine and polyamine biosynthesis

Sub-pathway: putrescine from agmatine
Step 1 of 1: Agmatinase, gene speB (EcE24377A_3279), UniProt A7ZR59, EC 3.5.3.11
  agmatine + H2O = urea + putrescine [RHEA:13929]
  Cofactors: Mn(2+)
  Evidence for the pathway: by sequence model
